Pathway figure: mGluR1/5 signaling pathways relevant to protein synthesis
Paper: The Pathophysiology of Fragile X (and What It Teaches Us about Synapses). Asha L. Bhakar, et al. Annu Rev Neurosci. ;35:417-443. PMC4327822, Figure 5
Possible Homo sapiens genes, matched automatically to the figure's text: PDK1, PDK2, TSC1, RAF1, MTOR, RHEB, EEF2K, EIF4E, ELF2, EEF2

Caption: mGluR1/5 signaling pathways relevant to protein synthesis. Glutamate binding to Gp1 mGluRs activates three main pathways that couple the receptors to translational regulation: (a) the PLC/calcium-calmodulin pathway (orange ovals), (b) the mTOR pathway (blue ovals), and (c) the ERK pathway (green ovals). See main text for details. Key translational regulatory components implicated in these pathways are shown in brown. mGluR1/5 may also inhibit FMRP (red oval) function to regulate translation through a fourth pathway requiring stimulation of PP2A (yellow oval). Question marks indicate undetermined associations. Arrows indicate a positive consequence on downstream components; perpendicular lines indicate an inhibitory consequence. Abbreviations: [Ca2+]i, calcium release from intracellular stores; CaM, calmodulin; ERK, extracellular signal–regulated kinase; FMRP, fragile X mental retardation protein; (Gαq, Gβ, Gγ), heterotrimeric G proteins; InsP3, inositol-1,4,5-triphosphate (InsP3); mGluR, metabotropic glutamate receptor; mTOR, mammalian target of rapamycin; PtdIns, phosphoinositides; PLC, phospholipase C; PP2A, protein phosphatase 2A; Raptor, regulatory-associated protein of mTOR.
